Organism: Homo sapiens

Regulation collected from pathway and interaction resources:
- Signalling regulators without a cited paper, each inhibits [this gene product]: CAMK4 [KEGG]
- Signalling regulators without a cited paper, each activates [this gene product]: PRKACA [KEGG]
- hsa-miR-497 targets the mRNA of [this gene product] [miRTarBase; PMID 32468021]

Target: LINC00473
Identifier: A8K010
Protein name: Putative transcriptional regulator encoded by LINC00473